Pathway figure: Inactivation of conserved genes induces microbial aversion, drug detoxification, and innate immunity in C.elegans
Paper: Inactivation of conserved genes induces microbial aversion, drug detoxification, and innate immunity in C.elegans. Justine A. Melo, et al. Cell. ;149(2):452-466. PMC3613046, F7
Candidate Caenorhabditis elegans genes, from OCR of the figure and alias matching: tph-1, mlk-1, mek-1, kgb-1, che-3, che-2

Caption: Distress signals arising in internal tissues are integrated with sensory inputs to control the microbial aversion response. *Although Jnk pathway components are depicted as acting in the intestine, the site(s) of action have not yet been determined.
